Targeting TFs in CSC from multiple perspectives A Directly blocking the combination of TFs and DNA: mainly through epigenetic mechanisms
Transcriptional regulation of cancer stem cell: regulatory factors elucidation and cancer treatment strategies. Zhengyue Zhang, et al. J Exp Clin Cancer Res. 2024;43(NA). PMC10986082, F1

Targeting TFs in CSC from multiple perspectives A Directly blocking the combination of TFs and DNA: mainly through epigenetic mechanisms. B Targeting TFs mRNA to regulate the level: miRNAs target the inactivation of TF mRNA, and TFs mediate miRNA transcription. LncRNA influences TF mRNA through miRNA and forms ceRNA with miRNA. CircRNA targets TF mRNA through miRNA. RBP binds TF mRNA to affect the stability and translation. The modification of TF mRNA may play a role. C Promoting TFs degradation by ubiquitination. D Modulating various signaling pathways to affect TFs transcription and activity by diverse agents: it is effective for the TFs to regulate transcription of CSC by acting on ligands, receptors, complexes, and other TFs of various signaling pathways. E Inhibiting cell markers that regulate TFs gene expression. F Inducing ambient pressure such as metabolism, hypoxia and immune response to cause TFs inactivation

Automatic matches of the figure's words to Homo sapiens gene names (unchecked): TF, SMO, CTNNB1, CD44
